Curated chemical-gene interactions, Comparative Toxicogenomics Database
Organism: Macaca fascicularis

Interactions in context:
- the compound inhibits the reaction [cyclohexyl methylphosphonofluoridate results in decreased activity of ACHE protein] (PMID 18555982)
- the compound inhibits the reaction [S-(N,N-diethylaminoethyl) isobutyl methylphosphothiolate results in decreased activity of ACHE protein] (PMID 18555982)
- the compound inhibits the reaction [Soman results in decreased activity of ACHE protein] (PMID 18555982)

Compound: HLo 7 (MeSH C058577)
